Isosorbide Dinitrate
Mesocricetus auratus, Comparative Toxicogenomics Database, MeSH D007548

Interactions in context:
- [Antimony Sodium Gluconate co-treated with Isosorbide Dinitrate] results in decreased activity of CASP3 protein (PMID 20576500)
